Caption: Proposed pentose phosphate synthesis through HPS and PHI in T. kodakaraensis. Arrows with broken lines display the reactions catalyzed by enzymes whose orthologs are not apparent on the T. kodakaraensis genome. Intermediates: G6P, glucose 6-phosphate; 6PGL, 6-phosphoglucono-δ-lactone; 6PG, 6-phosphogluconate; Ru5P, ribulose 5-phosphate; Xu5P, xylulose 5-phosphate; R5P, ribose 5-phosphate; S7P, sedoheptulose 7-phosphate; GAP, glyceraldehyde 3-phosphate; E4P, erythrose 4-phosphate; F6P, fructose 6-phosphate. Enzymes: G6PDH, glucose-6-phosphate dehydrogenase; 6PGLase, 6-phosphoglucono-δ-lactonase; 6PGDH, 6-phosphogluconate dehydrogenase; RPE, ribulose-5-phosphate-3-epimerase; RPI, ribose 5-phosphate isomerase; TK, transketolase; TA, transaldolase.
Paper: The Ribulose Monophosphate Pathway Substitutes for the Missing Pentose Phosphate Pathway in the Archaeon Thermococcus kodakaraensis. Izumi Orita, et al. J Bacteriol. 2006 Jul;188(13):4698-4704. PMC1482999, F1
Pathway figure: Proposed pentose phosphate synthesis through HPS and PHI in T
